Reactions and enzymes of one metabolic pathway
1. ATP + 2,3-dihydroxybenzoate = diphosphate + (2,3-dihydroxybenzoyl)adenylate
   enzyme: no enzyme assigned; 2,3-dihydroxybenzoate-[aryl-carrier protein] ligase (EC 6.2.1.71) [Escherichia coli K-12 entE; Bacillus subtilis subsp. subtilis str. 168 dhbE]
   note: the first step of two-step reaction (see R12777, R01504+R12776); natural substrates
   ids: KEGG R01504; MetaCyc DHBAMPLIG-RXN; BRENDA BR53292
2. ATP + L-threonine = diphosphate + (L-threonyl)adenylate
   enzyme: valine-tRNA ligase (EC 6.1.1.9) [Homo sapiens VARS1, VARS2; Mus musculus Vars1, Vars2; Saccharomyces cerevisiae S288C VAS1; Escherichia coli K-12 valS; Arabidopsis thaliana TWN2, EMB2247; Bacillus subtilis subsp. subtilis str. 168 valS]; L-threonine-[L-threonyl-carrier protein] ligase (EC 6.2.1.70) [Bacillus subtilis subsp. subtilis str. 168 dhbF]; no enzyme assigned
   note: natural substrates
   ids: MetaCyc RXN-9377; SABIO-RK 15991; BRENDA BR53315
3. (L-threonyl)adenylate + holo-[L-threonyl-carrier protein] = AMP + L-threonyl-[L-threonyl-carrier protein]
   enzyme: no enzyme assigned; L-threonine-[L-threonyl-carrier protein] ligase (EC 6.2.1.70) [Bacillus subtilis subsp. subtilis str. 168 dhbF]
   note: natural substrates, protein
   ids: MetaCyc RXN-19454; BRENDA BR53316
4. histamine + dioxygen + NADPH = N-hydroxyhistamine + NADP+ + H2O
   enzyme:  (EC 1.14.13.M66)
   note: natural substrates
   ids: MetaCyc RXN-19438
5. 2,3-dihydroxybenzoylmethyloxazolinyl-[L-threonyl-carrier protein] + H2O = 2,3-dihydroxybenzoyl-L-threonyl-[L-threonyl-carrier protein]
   enzyme:  (EC 3.3.2)
   note: natural substrates, protein
   ids: MetaCyc RXN-19488
6. N-hydroxyhistamine + 2,3-dihydroxybenzoylmethyloxazolinyl-[L-threonyl-carrier protein] = pre-acinetobactin + peptidyl-carrier protein
   enzyme: no enzyme assigned
   note: natural substrates, protein
   ids: MetaCyc RXN-19489
7. (2,3-Dihydroxybenzoyl)adenylate + Aryl-carrier protein <=> AMP + 2,3-Dihydroxybenzoyl-[aryl-carrier protein]
   enzyme: no enzyme assigned; 2,3-dihydroxybenzoate-[aryl-carrier protein] ligase (EC 6.2.1.71) [Escherichia coli K-12 entE; Bacillus subtilis subsp. subtilis str. 168 dhbE]
   note: natural substrates, generic, protein
   ids: MetaCyc RXN-19446; BRENDA BR53293
8. 2,3-dihydroxybenzoyl-[aryl-carrier protein] + L-threonyl-[L-threonyl-carrier protein] = 2,3-dihydroxybenzoyl-L-threonyl-[L-threonyl-carrier protein] + aryl-carrier protein + H+
   enzyme:  (EC 2.3.1)
   note: natural substrates, generic, protein
   ids: MetaCyc RXN-19487
9. pre-acinetobactin = acinetobactin
   enzyme: no enzyme assigned
   note: natural substrates
   ids: MetaCyc RXN-19471
Gene names in square brackets are Swiss-Prot proteins with that EC number.

Pathway: acinetobactin biosynthesis (MetaCyc pathway; reactions matched in BKMS-react)